Organism: Homo sapiens
Source: CORUM
Cell line: in vitro
Purification: molecular sieving; ion exchange chromatography
Reference: PMID 11162386

Subunits (3):
- TNNC1 (troponin C1, slow skeletal and cardiac type): Troponin C, slow skeletal and cardiac muscles; 1 copies
- TNNI3 (troponin I3, cardiac type): Troponin I, cardiac muscle; 1 copies
- TNNT2 (troponin T2, cardiac type): Troponin T, cardiac muscle; 1 copies

Complex: TNNC1-TNNI3-TNNT2 complex
Cardiac troponin (cTn), a phosphoprotein complex, consists of the tropomyosin binding subunit (cTnT), the inhibitory subunit (cTnI) and the calcium binding subunit (cTnC) and is the major regulatory protein complex of thin filaments.
Synonyms: cardiac troponin complex
Functions: heart contraction
Drugs: Levosimendan is applied in acutely decompensated severe chronic heart failure. It appears to increase myofilament calcium sensitivity by binding to cardiac troponin C in a calcium-dependent manner. This stabilizes the calcium-induced conformational change of troponin C, thereby (1) changing actin-myosin cross-bridge kinetics apparently without increasing the cycling rate of the cross-bridges or myocardial ATP consumption, (2) increasing the effects of calcium on cardiac myofilaments during systole and (3) improving contraction at low energy cost (inotropic effect) (PMID: 11368286; https://www.echemi.com/products/pd1805145056-levosimendan.html).
